Organism: Vibrio fischeri ES114
Source: RegPrecise 3
Regulator type: RNA regulatory element
Size: 7 genes in 1 operons
Method: comparative genomics reconstruction; positions are relative to the first gene's start codon

Regulated operons:
Operon trpE-trpE-trpG-trpD-trpC-trpB-trpA
  Element: TCACGATGGTGGCAC... at -226 (score 23.1)
  trpE (VF_2602): Anthranilate synthase, aminase component (EC 4.1.3.27)
  trpE (VF_1033): Anthranilate synthase, aminase component (EC 4.1.3.27)
  trpG (VF_1032): Anthranilate synthase, amidotransferase component (EC 4.1.3.27)
  trpD (VF_1031): Anthranilate phosphoribosyltransferase (EC 2.4.2.18)
  trpC (VF_1029): Indole-3-glycerol phosphate synthase (EC 4.1.1.48) / Phosphoribosylanthranilate isomerase (EC 5.3.1.24)
  trpB (VF_1028): Tryptophan synthase beta chain (EC 4.2.1.20)
  trpA (VF_1027): Tryptophan synthase alpha chain (EC 4.2.1.20)

Regulon: Trp_leader regulon
Biological process: Tryptophan biosynthesis
Regulator family: RF00513
Regulog: Trp_leader - Vibrionales
